ATP6V0E1
Type: protein
Organism: Homo sapiens
Identifier: O15342
Protein name: V-type proton ATPase subunit e 1

Curated causal relations that act on it:
CREB5 (Cyclic AMP-responsive element-binding protein 5) increases the expression of ATP6V0E1 by transcriptional regulation (indirect).
  Evidence (PMID 21132541; Homo sapiens): Our result verified CREB5 biological regulation module in the upstream of frontal cortex of HIVE-control patients (MAPKAPK3 activation; DGKG, LY96, TNFRSF11B inhibition) and downstream (ATP6V0E1, CFB, DGKG, MX1, TGFBR3 activation; LGALS3BP, RASGRP3, RDX, STAT1 inhibition),

TFEB (Transcription factor EB) increases the expression of ATP6V0E1 by transcriptional regulation (indirect).
  Evidence (PMID 19556463; Figure 1): Under aberrant lysosomal storage conditions, TFEB translocated from the cytoplasm to the nucleus, resulting in the activation of its target genes. Expression analysis of lysosomal genes after TFEB overexpression and silencing. Blue bars show the fold change of the mRNA levels of lysosomal genes in TFEB- versus pcDNA3-transfected cells.